# Miltirone
KEGG compound C13715

Properties
Formula: C19H22O2
Exact mass: 282.1620
Mol weight: 282.38

Cross-references
CAS: 27210-57-7
PubChem: 586304
KNApSAcK: C00037506
NIKKAJI: J17.268E
